The active roles of transferrin receptor-1 (TfR1) during infection may signal the host’s metabolic fitness to pathogens
Crossing the Iron Gate: Why and How Transferrin Receptors Mediate Viral Entry. Marianne Wessling-Resnick. Annu Rev Nutr. 2018 Aug 21;38:431-458. PMC6743070, F4

The active roles of transferrin receptor-1 (TfR1) during infection may signal the host’s metabolic fitness to pathogens. Holo-transferrin (Tf ) binding to TfR1 reflects systemic iron sufficiency, such that the ligand–receptor complex itself might be the entry target and not simply TfR1 alone. Alternatively, other ligands (e.g., ferritin, polymeric A1 isotype immunoglobulin, unknown moieties) could participate in viral invasion as coreceptors. TfR1 also has iron-independent functions, including the activation of signaling pathways that might be involved with infections to suppress the cellular stress response. Mammalian target of rapamycin (mTOR), a master regulator of energy metabolism, appears to positively regulate TfR1 by maintaining the endocytic recycling pathway to guard against receptor degradation and to suppress tristetraprolin (TTP) degradation of TfR1 messenger RNA. Thus, cell surface TfR1 reports cellular energy status to the virus, reflecting mTOR control.
